Organism: Cereibacter sphaeroides (strain ATCC 17029 / ATH 2.4.9) (Rhodobacter sphaeroides)

Sub-pathway: lipid IV(A) from (3R)-3-hydroxytetradecanoyl-[acyl-carrier-protein] and UDP-N-acetyl-alpha-D-glucosamine
Step 6 of 6: Tetraacyldisaccharide 4'-kinase, gene lpxK (Rsph17029_0113), UniProt A3PFW7, EC 2.7.1.130
  a lipid A disaccharide + ATP = a lipid IVA + ADP + H(+) [RHEA:67840]
  Evidence for the pathway: by sequence model

Pathway: lipid IV(A) biosynthesis (glycolipid biosynthesis) in Cereibacter sphaeroides (strain ATCC 17029 / ATH 2.4.9) (Rhodobacter sphaeroides).
